RHEA:79559: CMP-N-acetyl-7-O-acetyl-beta-neuraminate = CMP-N-acetyl-8-O-acetyl-beta-neuraminate

Left side:
- CMP-N-acetyl-7-O-acetyl-beta-neuraminate [CMP-N-β-acetyl-7-O-acetylneuraminate(2−)]: CHEBI:229976; formula C22H31N4O17P, charge -2; SMILES CC(=O)N[C@H]1[C@H]([C@H](OC(C)=O)[C@H](O)CO)O[C@](OP(=O)([O-])OC[C@H]2O[C@@H](n3ccc(N)nc3=O)[C@H](O)[C@@H]2O)(C(=O)[O-])C[C@@H]1O
Right side:
- CMP-N-acetyl-8-O-acetyl-beta-neuraminate [CMP-N-β-acetyl-8-O-acetylneuraminate(2−)]: CHEBI:229977; formula C22H31N4O17P, charge -2; SMILES CC(=O)N[C@H]1[C@H]([C@H](O)[C@@H](CO)OC(C)=O)O[C@](OP(=O)([O-])OC[C@H]2O[C@@H](n3ccc(N)nc3=O)[C@H](O)[C@@H]2O)(C(=O)[O-])C[C@@H]1O
Reaction SMILES (left to right): [H][C@@]1([C@H](OC(C)=O)[C@H](O)CO)O[C@](OP(=O)([O-])OC[C@H]2O[C@@H](N3C=CC(N)=NC3=O)[C@H](O)[C@@H]2O)(C(=O)[O-])C[C@H](O)[C@H]1NC(C)=O>>[H][C@@]1([C@H](O)[C@@H](CO)OC(C)=O)O[C@](OP(=O)([O-])OC[C@H]2O[C@@H](N3C=CC(N)=NC3=O)[C@H](O)[C@@H]2O)(C(=O)[O-])C[C@H](O)[C@H]1NC(C)=O
Status: approved, chemically balanced.
Comment: This reaction can occur spontaneously

Literature: PMID:18677580, PMID:26169044
